Floramultine + S-Adenosyl-L-methionine <=> Kreysigine + S-Adenosyl-L-homocysteine
KEGG reaction R08455

Equation:
Floramultine + S-Adenosyl-L-methionine <=> Kreysigine + S-Adenosyl-L-homocysteine

Compounds:
* S-Adenosyl-L-methionine (C00019, C15H22N6O5S)
* S-Adenosyl-L-homocysteine (C00021, C14H20N6O5S)
* Floramultine (C16713, C21H25NO5)
* Kreysigine (C16714, C22H27NO5)

Substrate-product pairs:
* S-Adenosyl-L-methionine / S-Adenosyl-L-homocysteine (RC00003)
* Floramultine / Kreysigine (RC00392)

Pathways:
* Isoquinoline alkaloid biosynthesis (map00950)

Enzymes:
* (EC 2.1.1.-)
